Peripheral mechanisms underlying exaggerated skeletal muscle metaboreflex function in diabetes
The Impact of Insulin Resistance on Cardiovascular Control during Exercise in Diabetes. Masaki Mizuno, et al. Exerc Sport Sci Rev. ;49(3):157-167. PMC8195845, F1

As depicted, it is proposed that potentiated skeletal muscle metaboreflex activity in diabetes is induced by the sensitization of TRPV1 in skeletal muscle afferents. Hyperglycemia and/or hyperinsulinemia increase insulin, AGE, and HMGB1. These substrates activate the PKC-TRPV1 pathway in sensory neurons. TRPV1 sensitization leads to an increase in Na+/Ca2+ influx, which induces action potential firing in the afferent fiber. The action potentials in muscle afferents are transduced via the DRG to the spinal cord and relayed to cardiovascular control areas in the brainstem which, in diabetes, evoke an abnormal BP response to exercise (i.e., TRPV1-induced metaboreflex overactivity). AGE, advanced glycation end products; DRG, dorsal root ganglion; IR, insulin receptor; HMGB1, high mobility group box 1; PKC, protein kinase C; RAGE, receptor for advanced glycation end products; TRPV1, transient receptor potential vanilloid 1.
